A lipid-related gene of Macaca mulatta (LIPID MAPS Proteome Database).

EC Number: 3.1.3.78

This is Tmem55b, transmembrane protein 55B (Macaca mulatta).